MNXR156078: Enoyl-CoA hydratase (22:6(2E,7Z,10Z,13Z,16Z,19Z))

Reaction: 3-hydroxy-(7Z,10Z,13Z,16Z,19Z)-docosapentaenoyl-CoA (MNXM1091769) = (2E,7Z,10Z,13Z,16Z,19Z)-docosahexaenoyl-CoA (MNXM1092805) + H2O (WATER)
Not balanced or not checked.

The same reaction in each source database:
- BiGG ECH226_2E7Z10Z13Z16Z19Z_x (Enoyl-CoA hydratase (22:6(2E,7Z,10Z,13Z,16Z,19Z))): 3-hydroxy-(7Z,10Z,13Z,16Z,19Z)-docosapentaenoyl-CoA = H2O H2O + (2E,7Z,10Z,13Z,16Z,19Z)-docosahexaenoyl-CoA
